L-Seryl-tRNA(Ser) (cpd12132) in ModelSEED biochemistry

formula C18H29NO18P2R3, charge -1, mass 338.0

KEGG C02553; BiGG sertrna

Formed in:
- ATP + L-Serine + tRNA(Ser) <=> PPi + AMP + 2 H+ + L-Seryl-tRNA(Ser) (rxn06446, EC 6.1.1.11)
Consumed in:
- 2 H+ + Selenophosphate + L-Seryl-tRNA(Ser) <=> Phosphate + L-Selenocysteinyl-tRNA(Ser) (rxn06765, EC 2.9.1.1)
- 4.2 ATP + 0.05 L-Lysyl-tRNA + 0.13 L-Alanyl-tRNA + 0.07 L-Leucyl-tRNA + 0.03 L-Arginyl-tRNA + 0.04 Gln-tRNA(Gln) + 0.2 Glycyl-tRNA(Gly) + 0.02 L-Methionyl-tRNA + 0.04 L-Seryl-tRNA(Ser) + 0.08 L-Valyl-tRNA(Val) + 0.04 L-Prolyl-tRNA(Pro) + 0.02 L-Tyrosyl-tRNA(Tyr) + 0.04 L-Aspartyl-tRNA(Asp) + 0.04 L-Glutamyl-tRNA-Glu + 0.01 L-Histidyl-tRNA(His) + 0.05 L-Threonyl-tRNA(Thr) + 0.02 L-Cysteinyl-tRNA(Cys) + 0.05 L-Isoleucyl-tRNA(Ile) + 0.04 Asn-tRNA(Asn) + 0.02 L-Phenylalanyl-tRNA(Phe) + 0.01 L-Tryptophanyl-tRNA(Trp) <=> 4.2 ADP + 4.2 Phosphate + 0.0988 Protein + 0.02 tRNA(Tyr) + 0.13 tRNA(Ala) + 0.03 tRNA(Arg) + 0.04 tRNA(Asn) + 0.04 tRNA(Asp) + 0.02 tRNA(Cys) + 0.04 tRNA(Gln) + 0.04 tRNA-Glu + 0.2 tRNA(Gly) + 0.01 tRNA(His) + 0.05 tRNA(Ile) + 0.07 tRNA(Leu) + 0.05 tRNA(Lys) + 0.02 tRNA(Met) + 0.02 tRNA(Phe) + 0.04 tRNA(Pro) + 0.04 tRNA(Ser) + 0.05 tRNA(Thr) + 0.01 tRNA(Trp) + 0.08 tRNA(Val) (rxn12192)
- 19974 H2O + 19944 GTP + 1083 L-Alanyl-tRNA + 777 L-Leucyl-tRNA + 449 L-Arginyl-tRNA + 524 Gln-tRNA(Gln) + 934 Glycyl-tRNA(Gly) + 257 L-Methionyl-tRNA + 598 L-Seryl-tRNA(Ser) + 596 L-Valyl-tRNA(Val) + 436 L-Prolyl-tRNA(Pro) + 253 L-Tyrosyl-tRNA(Tyr) + 660 L-Aspartyl-tRNA(Asp) + 612 L-Glutamyl-tRNA-Glu + 177 L-Histidyl-tRNA(His) + 566 L-Threonyl-tRNA(Thr) + 107 L-Cysteinyl-tRNA(Cys) + 506 L-Isoleucyl-tRNA(Ile) + 507 Asn-tRNA(Asn) + 330 L-Phenylalanyl-tRNA(Phe) + 125 L-Tryptophanyl-tRNA(Trp) + 505 L-Lysine-tRNA (Lys) <=> 19944 Phosphate + 19944 GDP + 28346 H+ + 253 tRNA(Tyr) + 1083 tRNA(Ala) + 449 tRNA(Arg) + 507 tRNA(Asn) + 660 tRNA(Asp) + 107 tRNA(Cys) + 524 tRNA(Gln) + 612 tRNA-Glu + 934 tRNA(Gly) + 177 tRNA(His) + 506 tRNA(Ile) + 777 tRNA(Leu) + 505 tRNA(Lys) + 257 tRNA(Met) + 330 tRNA(Phe) + 436 tRNA(Pro) + 598 tRNA(Ser) + 566 tRNA(Thr) + 125 tRNA(Trp) + 596 tRNA(Val) + protein for shewanella MR-1 (aerobic growth) (rxn13742)
- L-Seryl-tRNA(Ser) <=> tRNA(Ser) + L-Serine_biomass (rxn31117)
- L-Seryl-tRNA(Ser) <=> tRNA(Ser) + C00065_biomass (rxn31609)